Reaction: Acceptor + 4-Decynoyl-CoA <-> Reduced acceptor + trans-2-ene-4-Decynoyl-CoA (SABIO-RK)

Bos taurus: medium-chain-acyl-CoA dehydrogenase (EC 1.3.8.7), ACADM (Q3SZB4). Source: Purification and Properties of Acyl Coenzyme A Dehydrogenases from Bovine Liver. Formation of 2-trans,4-cis-decadienoyl Coenzyme A (PMID 6546382).
  - Acceptor + 4-Decynoyl-CoA => trans-2-ene-4-Decynoyl-CoA + Reduced acceptor; tissue liver; pH 8, 30 °C; concentration(4-Decynoyl-CoA) 1e-06 to 0.0001 M, Vmax 1.267e-05 katal g^-1, Km(4-Decynoyl-CoA) 6.5e-06 M